Compound: 6-Oxocineole
KEGG compound C00848
Also called: (1R,4S)-1,3,3-Trimethyl-2-oxabicyclo[2.2.2]octan-6-one; 2-Oxo-1,8-cineole

[Properties]
  Formula: C10H16O2
  Exact mass: 168.1150
  Mol weight: 168.23

[Reactions]
  6-endo-Hydroxycineole + NAD+ <=> 6-Oxocineole + NADH + H+ (R02994, EC 1.1.1.241)
  6-Oxocineole + Oxygen + NADPH + H+ <=> 1,6,6-Trimethyl-2,7-dioxabicyclo[3.2.2]nonan-3-one + NADP+ + H2O (R02995, EC 1.14.13.51)

[Pathways]
  Monoterpenoid biosynthesis (map00902)
  Biosynthesis of secondary metabolites (map01110)

[Classification]
  Lipids > PR  Prenol lipids > PR01 Isoprenoids > PR0102 C10 isoprenoids (monoterpenes) > PR010209 Menthane monoterpenoids

[Cross-references]
  CAS: 70222-88-7
  PubChem: 4105
  LIPIDMAPS: LMPR0102090064
  NIKKAJI: J288.891B
